Gautam2020-Metabolic network of Thermotoga sp. Strain RQ7 (BioModels BIOMD0000001092): Reactions with no subsystem (part 1 of 2)
Organism: Thermotoga sp. RQ7
153 reactions and 101 genes.

1. 2-Oxogluterate dehydrogenase (AKGDH), EC 1.2.1.52, 1.2.4.2, 1.8.1.4, 2.3.1.61
   2_Oxoglutarate + CoA + NAD -> CO2 + NADH; Nicotinamide adenine dinucleotide - reduced + Succinyl-CoA  (cytosol)

2. lipid synthesis (Lump_2_pa180)
   Octadecanoyl- (n-C18:0) + Glycerol 3-phosphate + 6 H + NADH; Nicotinamide adenine dinucleotide - reduced + NADPH + Malonyl + Palmitate-(n-C16:0) -> CO2 + NADP + 3 H2O + NAD + 1,2-dioctadecanoyl-sn-glycerol 3-phosphate  (cytosol)

3. synthetic equation for Lipid (LIP_RQ7)
   11.9 Phosphatidylglycerophosphate (dihexadecanoyl, n-C16:0) + 10.3 Phosphatidylglycerophosphate (ditetradecanoyl, n-C14:0) + 4.7 Phosphatidylglycerophosphate (dioctadecanoyl, n-C18:0) + 4.5 Phosphatidylglycerophosphate (dioctadec-9-enoyl, n-C18 1) + 10.1 13,14-Dimethyloctacosanedioic acid + 9.5 15,16-Dimethyltriacontanedioic acid + 3.8 1,2-dihexadecanoyl-sn-glycerol 3-phosphate + 4.1 1,2-ditetradecanoyl-sn-glycerol 3-phosphate + 3.5 1,2-dioctadecanoyl-sn-glycerol 3-phosphate + 3.5 1,2-dioctadec-9-enoyl-sn-glycerol 3-phosphate + 10.2 1(3),2-dipalmitoyl-3(1)-[glucopyranosyl-(6-decanoyl)-alpha-D-(1-->4)- glucopyranosyl-alpha-D]-glycerol + 24 1(3),2-dipalmitoyl-3(1)-[glucopyranosyl-alpha-D-(1-->4)-glucopyranosyl- alpha-D]-glycerol + 203.3 ATP + 203.3 H2O -> 100 Lipid + 203.3 ADP + 203.3 Phosphate + 203.3 H  (cytosol)

4. Biomass objective function (Biomass_RQ7)
   4.876 Protein + 0.642 RNA + 0.101 DNA + 0.104 Lipid + 0.026 Peptidoglycan subunit of Thermotoga sp. RQ7 + 0.432 Glycogen + 0.027 Polyamines + 0.238 Ions + 0.044 Solubles + 27 ATP + 27 H2O -> Biomass + 27 ADP + 27 Phosphate + 27 H  (cytosol)

5. lipid synthesis (Lump_1_pgp180)
   Glycerol 3-phosphate + CTP + 1,2-dioctadecanoyl-sn-glycerol 3-phosphate -> CMP + Phosphatidylglycerophosphate (dioctadecanoyl, n-C18:0) + Diphosphate  (cytosol)

6. Dihydrodipicolinate reductase (NADH) reversible (DHDPRx_r), EC 1.3.1.26
   2,3-Dihydrodipicolinate + H + NADH; Nicotinamide adenine dinucleotide - reduced <-> NAD + 2,3,4,5-Tetrahydrodipicolinate  (cytosol)
   Genes: TRQ7_RS06210

7. synthetic equation for solubles (SOL_RQ7)
   4.8 Acetyl_CoA + 2.9 CoA + 1.7 Succinyl-CoA + 0.5 Malonyl-CoA + 31 NAD + 0.8 NADH; Nicotinamide adenine dinucleotide - reduced + 1.9 NADP + 5.8 NADPH + 3.9 FAD + 3.9 5,6,7,8-Tetrahydrofolate + 3.9 5,10-Methylenetetrahydrofolate + 3.9 5-Methyltetrahydrofolate + 3.9 Thiamine diphosphate + 3.9 Pyridoxal 5'-phosphate + 3.9 Reduced glutathione + 3.9 Undecaprenyl diphosphate + 3.9 10-Formyltetrahydrofolate + 3.9 Chorismate + 3.9 S-Adenosyl-L-methionine + 3.9 Riboflavin + 3.9 Biotin -> 100 Solubles  (cytosol)

8. 2C-methyl-D-erythritol 2,4 cyclodiphosphate dehydratase (MECDPDH2)
   2-C-methyl-D-erythritol 2,4-cyclodiphosphate + NADH; Nicotinamide adenine dinucleotide - reduced -> 1-hydroxy-2-methyl-2-(E)-butenyl 4-diphosphate + H2O + NAD  (cytosol)
   Genes: TRQ7_RS00180

9. 1-hydroxy-2-methyl-2-(E)-butenyl 4-diphosphate reductase (ipdp) (IPDPS), EC 1.17.1.2
   H + 1-hydroxy-2-methyl-2-(E)-butenyl 4-diphosphate + NADH; Nicotinamide adenine dinucleotide - reduced -> H2O + Isopentenyl diphosphate + NAD  (cytosol)
   Genes: TRQ7_RS06600

10. Undecaprenyl diphosphate synthase (UDCPDPS), EC 2.5.1.31
   Farnesyl diphosphate + 8 Isopentenyl diphosphate -> 8 Diphosphate + Undecaprenyl diphosphate  (cytosol)
   Genes: TRQ7_RS07330

11. Undecaprenyl-diphosphatase (UDCPDP)
   H2O + Undecaprenyl diphosphate -> H + Phosphate + Undecaprenyl phosphate  (cytosol)

12. Phospho-N-acetylmuramoyl-pentapeptide-transferase (gamma-glutamate) (PAPPT2), EC 2.7.8.13
   Undecaprenyl phosphate + UDP-N-acetylmuramoyl-L-alanyl-gamma-D-glutamyl-L-lysyl-D-alanyl-D-alanine -> UMP + Undecaprenyl-diphospho-N-acetylmuramoyl-L-alanyl-gamma-D-glutamyl-L-lysyl-D-alanyl-D-alanine  (cytosol)
   Genes: TRQ7_RS03660

13. synthetic equation for RNA (RNA_RQ7)
   16.6 AMP + 34.4 CMP + 27.2 GMP + 21.8 UMP + 40.6 ATP + 40.6 H2O -> 100 RNA + 40.6 ADP + 40.6 Phosphate + 40.6 H  (cytosol)

14. Ferredoxin NADH linked hydrogenase/iron hydrogenase (BHYH2)
   3 H + NADH; Nicotinamide adenine dinucleotide - reduced + 2 Reducedferredoxin -> 2 H2 exchange + NAD + 2 Oxidizedferredoxin  (cytosol)
   Genes: TRQ7_RS06690

15. pyruvate ferredoxin oxidoreductase c (POR)
   CoA + Pyruvate + 2 Oxidizedferredoxin <-> H + Acetyl_CoA + CO2 + 2 Reducedferredoxin  (cytosol)
   Genes: TRQ7_RS04800 and TRQ7_RS04795 and TRQ7_RS04810 and TRQ7_RS04805

16. Glucosamine-1-phosphate N-acetyltransferase (G1PACT), EC 2.3.1.4, 2.3.1.157
   Acetyl_CoA + D-Glucosamine 1-phosphate -> N-Acetyl-D-glucosamine 1-phosphate + CoA + H  (cytosol)
   Genes: TRQ7_RS05475

17. UDP-N-acetylglucosamine diphosphorylase (UAGDP), EC 2.7.7.23
   N-Acetyl-D-glucosamine 1-phosphate + H + UTP -> Diphosphate + UDP-N-acetyl-D-glucosamine  (cytosol)
   Genes: TRQ7_RS05475

18. 2-ketoglutarate ferredoxin oxidoreductase (OOR2r)
   2_Oxoglutarate + CoA + 2 Oxidizedferredoxin -> CO2 + H + Succinyl-CoA + 2 Reducedferredoxin  (cytosol)
   Genes: ((TRQ7_RS00240 or TRQ7_RS06070) and TRQ7_RS00245 and TRQ7_RS02770 and TRQ7_RS02775) or ((TRQ7_RS06075 or TRQ7_RS08385) and (TRQ7_RS06080 or TRQ7_RS08380) and TRQ7_RS06085)

19. Mannitol dehydrogenase (MNLDHr), EC 1.1.1.255
   NAD + D-Mannitol <-> H + D-Mannose + NADH; Nicotinamide adenine dinucleotide - reduced  (cytosol)
   Genes: TRQ7_RS03275

20. Sulfur reductase (SULR4)
   H + NADH; Nicotinamide adenine dinucleotide - reduced + Elemental sulfur -> Hydrogen sulfide + NAD  (cytosol)

21. GMP synthase (GMPS), EC 6.3.5.2
   ATP + Ammonium + Xanthosine 5'-phosphate -> AMP + GMP + 2 H + Diphosphate  (cytosol)
   Genes: TRQ7_RS05105

22. Glycogen synthase (ADPGlc) (GLCS1), EC 2.4.1.21
   ADPglucose -> ADP + Glycogen + H  (cytosol)
   Genes: TRQ7_RS00160

23. Peptidoglycan subunit synthesis (PPTGS_TRQ7)
   Undecaprenyl-diphospho-N-acetylmuramoyl-(N-acetylglucosamine)-L-alanyl-gamma-D-glutamyl-L-lysyl-D-alanyl-D-alanine -> H + Undecaprenyl diphosphate + Peptidoglycan subunit of Thermotoga sp. RQ7  (cytosol)

24. UDP-N-acetylmuramoyl-L-alanyl-D-glutamyl-L-lysyl-D-alanyl-D-alanine synthetase (gamma-glutamate) (UGLDDS2), EC 6.3.2.10
   D-Alanyl-D-alanine + ATP + UDP-N-acetylmuramoyl-L-alanyl-gamma-D-glutamyl-L-lysine -> ADP + Phosphate + UDP-N-acetylmuramoyl-L-alanyl-gamma-D-glutamyl-L-lysyl-D-alanyl-D-alanine + H  (cytosol)
   Genes: TRQ7_RS03655

25. Adentylate kinase (GTP) (ADK3), EC 2.7.4.10, 2.7.4.4
   AMP + GTP <-> ADP + GDP  (cytosol)
   Genes: TRQ7_RS05725 or TRQ7_RS06415

26. Nucleoside triphosphate pyrophosphorylase (datp) (NTPP5), EC 3.6.1.19, 3.6.1.9
   dATP + H2O -> dAMP + H + Diphosphate  (cytosol)
   Genes: TRQ7_RS00070

27. synthetic equation for DNA (DNA_RQ7)
   26.5 dAMP + 23.5 dCMP + 23.5 dGMP + 26.5 dTMP + 136.8 ATP + 136.8 H2O -> 100 DNA + 136.8 ADP + 136.8 Phosphate + 136.8 H  (cytosol)

28. lipid synthesis (Lump_1_pa181_9)
   Glycerol 3-phosphate + 2 Cis-octadec-9-enoyl- (n-C18 1) -> 1,2-dioctadec-9-enoyl-sn-glycerol 3-phosphate + 2 H2O  (cytosol)

29. lipid synthesis (Lump_2_pgp181_9)
   Glycerol 3-phosphate + CTP + 1,2-dioctadec-9-enoyl-sn-glycerol 3-phosphate -> CMP + Phosphatidylglycerophosphate (dioctadec-9-enoyl, n-C18 1) + Diphosphate  (cytosol)

30. Fatty acid biosynthesis (n-C10:0) (C100SN)
   Acetoacetyl + 11 H + 3 Malonyl + 8 NADPH -> 3 CO2 + Decanoyl (n-C10:0) + 4 H2O + 8 NADP  (cytosol)
   Genes: TRQ7_RS00635 and TRQ7_RS00645 and TRQ7_RS00640 and (TRQ7_RS08360 or TRQ7_RS05900) and TRQ7_RS00655

31. Fatty acid biosynthesis (n-C12:0) (FASC120)
   Decanoyl (n-C10:0) + 3 H + Malonyl + 2 NADPH -> CO2 + Dodecanoate (n-C12:0) + H2O + 2 NADP  (cytosol)
   Genes: TRQ7_RS00635 and TRQ7_RS00645 and TRQ7_RS00640 and (TRQ7_RS08360 or TRQ7_RS05900) and TRQ7_RS00655

32. Fatty acid biosynthesis (n-C14:0) (FASC140)
   Dodecanoate (n-C12:0) + 3 H + Malonyl + 2 NADPH -> CO2 + Myristate (n-C14:0) + 2 NADP + H2O  (cytosol)
   Genes: TRQ7_RS00635 and TRQ7_RS00645 and TRQ7_RS00640 and (TRQ7_RS08360 or TRQ7_RS05900) and TRQ7_RS00655

33. Fatty acid biosynthesis (n-C16:0) (FASC160)
   2 H + Malonyl + Myristate (n-C14:0) + 2 NADPH -> CO2 + 2 NADP + Palmitate-(n-C16:0) + H2O  (cytosol)
   Genes: TRQ7_RS00635 and TRQ7_RS00645 and TRQ7_RS00640 and (TRQ7_RS08360 or TRQ7_RS05900) and TRQ7_RS00655

34. Fatty acid biosynthesis (n-C18:0) (FASC180)
   4 H + Malonyl + 2 NADPH + Palmitate-(n-C16:0) -> CO2 + H2O + 2 NADP + Octadecanoyl- (n-C18:0)  (cytosol)
   Genes: TRQ7_RS00635 and TRQ7_RS00645 and TRQ7_RS00640 and (TRQ7_RS08360 or TRQ7_RS05900) and TRQ7_RS00655

35. 1-hexadecanoyl-sn-glycerol 3-phosphate O-acyltransferase (n-C16:0) (AGPAT160), EC 2.3.1.51
   1-hexadecanoyl-sn-glycerol 3-phosphate + Palmitate-(n-C16:0) + 2 H -> 1,2-dihexadecanoyl-sn-glycerol 3-phosphate + H2O  (cytosol)
   Genes: TRQ7_RS05745

36. CDP-diacylglycerol synthetase (n-C16:0) (DASYN160), EC 2.7.7.41
   CTP + H + 1,2-dihexadecanoyl-sn-glycerol 3-phosphate -> CDP-1,2-dihexadecanoylglycerol + Diphosphate  (cytosol)
   Genes: TRQ7_RS07335

37. Phosphatidylglycerol synthase (n-C16:0) (PGSA160), EC 2.7.8.5
   CDP-1,2-dihexadecanoylglycerol + Glycerol 3-phosphate -> CMP + H + Phosphatidylglycerophosphate (dihexadecanoyl, n-C16:0)  (cytosol)
   Genes: TRQ7_RS05320

38. Glycerol-3-phosphate acyltransferase (C16:0) (G3PAT160), EC 2.3.1.15
   Glycerol 3-phosphate + Palmitate-(n-C16:0) + 2 H -> 1-hexadecanoyl-sn-glycerol 3-phosphate + H2O  (cytosol)

39. Synthesis of 13,14-Dimethyloctacosanedioic acid (C30:0) (FASC300)
   Myristate (n-C14:0) + Palmitate-(n-C16:0) + H -> 13,14-Dimethyloctacosanedioic acid  (cytosol)

40. Synthesis of 15,16-Dimethyltriacontanedioic acid (C32:0) (FASC320)
   2 Palmitate-(n-C16:0) + 2 H -> 15,16-Dimethyltriacontanedioic acid  (cytosol)

41. Thermotoga sp. RQ7 glycolipid 1 formation (TRQ7_GL1)
   Decanoyl (n-C10:0) + Glycerol + 2 Palmitate-(n-C16:0) + 2 UDPglucose + 3 H -> 3 H2O + 2 UDP + 1(3),2-dipalmitoyl-3(1)-[glucopyranosyl-(6-decanoyl)-alpha-D-(1-->4)- glucopyranosyl-alpha-D]-glycerol  (cytosol)

42. Thermotoga sp. RQ7 glycolipid 2 formation (TRQ7_GL2)
   Glycerol + 2 Palmitate-(n-C16:0) + 2 UDPglucose + 2 H -> 2 H2O + 2 UDP + 1(3),2-dipalmitoyl-3(1)-[glucopyranosyl-alpha-D-(1-->4)-glucopyranosyl- alpha-D]-glycerol  (cytosol)

43. Glycerol-3-phosphate acyltransferase (C14:0) (G3PAT140), EC 2.3.1.15
   Glycerol 3-phosphate + Myristate (n-C14:0) + H -> 1-tetradecanoyl-sn-glycerol 3-phosphate + H2O  (cytosol)

44. 1-tetradecanoyl-sn-glycerol 3-phosphate O-acyltransferase (n-C14:0) (AGPAT140), EC 2.3.1.51
   1-tetradecanoyl-sn-glycerol 3-phosphate + Myristate (n-C14:0) + H -> 1,2-ditetradecanoyl-sn-glycerol 3-phosphate + H2O  (cytosol)

45. CDP-diacylglycerol synthetase (n-C14:0) (DASYN140), EC 2.7.7.41
   CTP + H + 1,2-ditetradecanoyl-sn-glycerol 3-phosphate -> CDP-1,2-ditetradecanoylglycerol + Diphosphate  (cytosol)

46. Phosphatidylglycerol synthase (n-C14:0) (PGSA140)
   CDP-1,2-ditetradecanoylglycerol + Glycerol 3-phosphate -> CMP + H + Phosphatidylglycerophosphate (ditetradecanoyl, n-C14:0)  (cytosol)

47. Alkaline phosphatase (ALKP), EC 3.1.3.2, 3.1.3.1
   Glycerone_phosphate + H2O -> Dihydroxyacetone + Phosphate  (cytosol)
   Genes: TRQ7_RS04125

48. L-asparaginase (ASNN), EC 3.5.1.1, 3.5.1.38, 3.5.5.4
   L-Asparagine + H2O -> L-Aspartate + Ammonium  (cytosol)

49. synthetic equation for Protein (PR_RQ7)
   6.9 L-Alanine + 7.3 L-Arginine + 3.7 L-Asparagine + 4.8 L-Aspartate + 0.5 L-Cysteine + 2.4 L-Glutamine + 9 L-Glutamate + 7.2 Glycine + 1.4 L-Histidine + 6.8 L-Isoleucine + 8.6 L-Leucine + 10.6 L-Lysine + 2.1 L-Methionine + 2.8 L-Phenylalanine + 3.6 L-Proline + 4.7 L-Serine + 4.9 L-Threonine + 0.7 L-Tryptophan + 3.1 L-Tyrosine + 8.8 L-Valine + 432.4 ATP + 432.4 H2O -> 100 Protein + 432.4 ADP + 432.4 Phosphate + 432.4 H  (cytosol)

50. 3',5'-bisphosphate nucleotidase (BPNT), EC 3.1.3.7, 3.1.3.97
   H2O + Adenosine 3',5'-bisphosphate -> AMP + Phosphate  (cytosol)

51. Ketol-acid reductoisomerase (2,3-dihydroxy-3-methylbutanoate) (KARA1), EC 1.1.1.86, 1.1.1.383
   (R)-2,3-Dihydroxy-3-methylbutanoate + NADP <-> (S)-2-Acetolactate + H + NADPH  (cytosol)
   Genes: TRQ7_RS02025

52. Histidinol dehydrogenase (HISTD), EC 1.1.1.23
   H2O + L-Histidinol + 2 NAD -> 3 H + L-Histidine + 2 NADH; Nicotinamide adenine dinucleotide - reduced  (cytosol)
   Genes: TRQ7_RS08965

53. Dihydrodipicolinate synthase (DHDPS)
   L-Aspartate 4-semialdehyde + Pyruvate -> 2,3-Dihydrodipicolinate + H + 2 H2O  (cytosol)
   Genes: TRQ7_RS06205

54. Ketol-acid reductoisomerase (2-Acetolactate) (KARA2), EC 1.1.1.86
   (S)-2-Aceto-2-hydroxybutanoate + H + NADPH <-> (R)-2,3-Dihydroxy-3-methylpentanoate + NADP  (cytosol)
   Genes: TRQ7_RS02025

55. Dihydroneopterin aldolase (DHNPA)
   Dihydroneopterin -> Glycolaldehyde + 2-Amino-4-hydroxy-6-hydroxymethyl-7,8-dihydropteridine  (cytosol)

56. 2-amino-4-hydroxy-6-hydroxymethyldihydropteridine diphosphokinase (HPPK)
   ATP + 2-Amino-4-hydroxy-6-hydroxymethyl-7,8-dihydropteridine -> AMP + H + 2 Amino 4 hydroxy 6 hydroxymethyl 7 8 dihydropteridine diphosphate  (cytosol)
   Genes: TRQ7_RS04680

57. Dihydropteroate synthase (FOLD3), EC 2.5.1.15
   4-Aminobenzoate + 2 Amino 4 hydroxy 6 hydroxymethyl 7 8 dihydropteridine diphosphate -> Dihydropteroate + Diphosphate  (cytosol)
   Genes: TRQ7_RS04685

58. hydroxypyruvate decarboxylase (HPDC)
   Glycolaldehyde + CO2 <-> Hydroxypyruvate + H  (cytosol)

59. GTP cyclohydrolase I (GTPCI), EC 3.5.4.16
   GTP + H2O -> 2-Amino-4-hydroxy-6-(erythro-1,2,3-trihydroxypropyl)dihydropteridine triphosphate + Formate + H  (cytosol)
   Genes: TRQ7_RS04690

60. Phosphoribosylformylglycinamidine synthase (PRFGS), EC 6.3.5.3
   ATP + N2-Formyl-N1-(5-phospho-D-ribosyl)glycinamide + L-Glutamine + H2O -> ADP + 2-(Formamido)-N1-(5-phospho-D-ribosyl)acetamidine + L-Glutamate + H + Phosphate  (cytosol)
   Genes: TRQ7_RS07990 and TRQ7_RS08000 and TRQ7_RS07995

61. Phosphoribosylaminoimidazole synthase (PRAIS), EC 6.3.3.1
   ATP + 2-(Formamido)-N1-(5-phospho-D-ribosyl)acetamidine -> ADP + 5-amino-1-(5-phospho-D-ribosyl)imidazole + 2 H + Phosphate  (cytosol)
   Genes: TRQ7_RS07960

62. 4 amino 5 hydroxymethyl 2 methylpyrimidine synthetase (AHMMPS)
   5-amino-1-(5-phospho-D-ribosyl)imidazole + 2 H -> 4-Amino-5-hydroxymethyl-2-methylpyrimidine + Glycolaldehyde + Phosphate  (cytosol)
   Genes: TRQ7_RS00705

63. Hydroxymethylpyrimidine kinase (ATP) (HMPK1), EC 2.7.1.49
   4-Amino-5-hydroxymethyl-2-methylpyrimidine + ATP -> 4-Amino-2-methyl-5-phosphomethylpyrimidine + ADP + H  (cytosol)
   Genes: TRQ7_RS00695

64. Phosphomethylpyrimidine kinase (PMPK), EC 2.7.4.7
   4-Amino-2-methyl-5-phosphomethylpyrimidine + ATP -> 2-Methyl-4-amino-5-hydroxymethylpyrimidine diphosphate + ADP  (cytosol)
   Genes: TRQ7_RS00695

65. Phosphoribosylaminoimidazole carboxylase (AIRCr), EC 4.1.1.21
   5-amino-1-(5-phospho-D-ribosyl)imidazole + CO2 <-> 5-amino-1-(5-phospho-D-ribosyl)imidazole-4-carboxylate + H  (cytosol)
   Genes: TRQ7_RS02580 and TRQ7_RS02575

66. Glutamine-fructose-6-phosphate transaminase (GF6PTA), EC 2.6.1.16
   D fructose 6 phosphate + L-Glutamine <-> D-Glucosamine 6-phosphate + L-Glutamate  (cytosol)
   Genes: TRQ7_RS04160

67. Thiazole phosphate synthesis (THZPSN)
   ATP + L-Cysteine + 1-deoxy-D-xylulose 5-phosphate + L-Tyrosine -> 4-Methyl-5-(2-phosphoethyl)-thiazole + L-Alanine + AMP + CO2 + H + H2O + Diphosphate + 4-Hydroxy-benzyl alcohol  (cytosol)
   Genes: TRQ7_RS07885